# 4-hydroxyphenylacetate decarboxylase large subunit
KEGG ortholog K18427
Symbol: hpdB
EC: 4.1.1.83

Functional classification:
* KEGG Orthology (KO) > Not Included in Pathway or Brite > Unclassified: metabolism > Enzymes with EC numbers
* Enzymes > 4. Lyases > 4.1  Carbon-carbon lyases > 4.1.1  Carboxy-lyases > 4.1.1.83  4-hydroxyphenylacetate decarboxylase

Cross-references:
* COG: COG1882
* GO: 0043722

References:
* Andrei PI et al. Subunit composition of the glycyl radical enzyme p-hydroxyphenylacetate decarboxylase. A small subunit, HpdC, is essential for catalytic activity. Eur J Biochem 271:2225-30 (2004) PMID:15153112
